EC 1.2.7.5, aldehyde ferredoxin oxidoreductase (SABIO-RK enzyme)
Other names: aldehyde:ferredoxin oxidoreductase; AOR
Class: Oxidoreductases > Acting on the aldehyde or oxo group of donors > With an iron-sulfur protein as acceptor

Reactions measured:
- H2O + Formaldehyde + Methyl viologen <-> Formate + Reduced methyl viologen
- H2O + Glyceraldehyde + 2 Methyl viologen <-> 2 H+ + Glycerate + 2 Reduced methyl viologen
- H2O + 2 Methyl viologen + Crotonaldehyde <-> Pyruvate + 2 H+ + 2 Reduced methyl viologen
- H2O + 2 Oxidized ferredoxin + Crotonaldehyde <-> Pyruvate + 2 H+ + 2 Reduced ferredoxin